MNXR159113: Lecithin-Cholesterol Acyltransferase, Formation of Cholesterol-Ester (18:3)

Reaction: Lysophosphatidylcholine (homo sapiens) (MNXM1108001) + (6Z,9Z,12Z-octadecatrienoyl)-cholesterol (MNXM1371348) = cholesterol (MNXM726122) + phosphatidylcholine(1+) (MNXM726687)
Not balanced or not checked.
Compounds:
- Lysophosphatidylcholine (homo sapiens) (MNXM1108001; biggM:lpchol_hs), C9H20NO7P*, charge 1, SMILES [*]C(=O)OC[C@@H](O)COP(=O)(O)OCC[N+](C)(C)C
- (6Z,9Z,12Z-octadecatrienoyl)-cholesterol (MNXM1371348; chebi:88756), C45H74O2, charge 0, SMILES CCCCC/C=C\C/C=C\C/C=C\CCCCC(=O)O[C@H]1CC[C@@]2(C)C(=CC[C@H]3[C@@H]4CC[C@H]([C@H](C)CCCC(C)C)[C@@]4(C)CC[C@@H]32)C1
- cholesterol (MNXM726122; chebi:16113), C27H46O, charge 0, SMILES CC(C)CCC[C@@H](C)[C@H]1CC[C@H]2[C@@H]3CC=C4C[C@@H](O)CC[C@]4(C)[C@H]3CC[C@]12C
- phosphatidylcholine(1+) (MNXM726687; chebi:49183), C10H19NO8P*2, charge 1, SMILES [*]C(=O)OCC(COP(=O)(O)OCC[N+](C)(C)C)OC([*])=O

The same reaction in each source database:
- BiGG LCAT23e (Lecithin-Cholesterol Acyltransferase, Formation of Cholesterol-Ester (18:3)): Lysophosphatidylcholine (homo sapiens) + 1-Gamma-Linolenoyl-Cholesterol, Cholesterol-Ester (18:3, Delta 6, 9, 12) = Chsterol c + Phosphatidylcholine (homo sapiens)
